2-methylquinoline
Homo sapiens, Comparative Toxicogenomics Database, MeSH C037073

2-methylquinoline results in decreased activity of protein:
- CYP1A2 (PMID 15916432)

2-methylquinoline analog results in increased activity of protein:
- ESR1 (PMID 30896932)

Interactions in context:
- 2-methylquinoline analog inhibits the reaction [Estradiol binds to ESR1 protein] (PMID 30896932)
- 2-methylquinoline inhibits the reaction [Estradiol binds to ESR1 protein] (PMID 30896932)

Effects on cell and tissue processes:
- 2-methylquinoline analog results in increased positive regulation of intracellular estrogen receptor signaling pathway, in Cell Line, Tumor (PMID 30896932)
